# Galactosylgalactosylxylosylprotein 3-beta-glucuronosyltransferase 1 (gene B3GAT1, UniProt Q9P2W7, HMDBP00935, locus 11q25); also called Beta-1,3-glucuronyltransferase 1, GlcAT-P, GlcUAT-P, Glucuronosyltransferase P, UDP-GlcUA:glycoprotein beta-1,3-glucuronyltransferase

Organism: Homo sapiens
EC: 2.4.1.135
Location: Golgi apparatus membrane; Single-pass type II membrane protein
General function: Involved in galactosylgalactosylxylosylprotein 3-beta-glucuronosyltransferase activity
Specific function: Involved in the biosynthesis of L2/HNK-1 carbohydrate epitope on glycoproteins. Can also play a role in glycosaminoglycan biosynthesis. Substrates include asialo-orosomucoid (ASOR), asialo-fetuin, and asialo-neural cell adhesion molecule. Requires sphingomyelin for activity: stearoyl-sphingomyelin was the most effective, followed by palmitoyl-sphingomyelin and lignoceroyl-sphingomyelin. Activity was demonstrated only for sphingomyelin with a saturated fatty acid and not for that with an unsaturated fatty acid, regardless of the length of the acyl group (By similarity).
Domains: Glyco_transf_43 (PF03360)

## Reactions
Uridine diphosphate glucuronic acid + 3-beta-D-galactosyl-4-beta-D-galactosyl-O-beta-D-xylosylprotein = Uridine 5'-diphosphate + 3-beta-D-glucuronosyl-3-beta-D-galactosyl-4-beta-D-galactosyl-O-beta-D-xylosylprotein (experimental data)

## Pathways
Other types of O-glycan biosynthesis (map00514); protein glycosylation

## Associated metabolites
Manganese; Uridine 5'-diphosphate (PMID 17139284, 17016423); Uridine diphosphate glucuronic acid; SM(d18:1/18:0); LysoSM(d18:1); SM(d18:0/16:0); SM(d18:1/16:0); SM(d16:1/24:1(15Z)); SM(d17:1/24:0); SM(d17:1/24:1(15Z)); SM(d18:1/24:0); SM(d18:1/26:0); SM(d19:1/24:1(15Z)); LysoSM(d18:0); SM(d18:0/12:0); SM(d18:0/14:0); SM(d18:0/18:0); SM(d18:0/18:1(11Z)); SM(d18:0/18:1(9Z)); SM(d18:0/20:0); SM(d18:0/22:0); SM(d18:0/22:1(13Z)); SM(d18:0/23:0); SM(d18:0/24:0); SM(d18:0/24:1(15Z)); SM(d18:1/12:0); SM(d18:1/14:0); SM(d18:1/18:1(11Z)); SM(d18:1/18:1(9Z)); SM(d18:1/20:0); SM(d18:1/22:0); SM(d18:1/22:1(13Z)); SM(d18:1/23:0); SM(d18:1/24:1(15Z)); SM(d18:1/26:1(17Z)); SM(d18:0/14:1(9Z)(OH)); SM(d18:0/16:1(9Z)(OH)); SM(d18:0/16:1(9Z)); SM(d18:0/20:2(11Z,14Z)); SM(d18:0/22:1(13Z)(OH)); SM(d18:0/22:2(13Z,16Z)(OH)); SM(d18:0/22:3(10Z,13Z,16Z)); SM(d18:0/24:1(15Z)(OH)); D-Tartaric acid (PMID 17139284, 17016423)

## Gene Ontology
Biological process: carbohydrate metabolic process; chondroitin sulfate metabolic process; protein glycosylation
Cellular component: integral to membrane; Golgi membrane
Component: cell part; membrane
Function: catalytic activity; galactosylgalactosylxylosylprotein 3-beta-glucuronosyltransferase activity; glucuronosyltransferase activity; udp-glycosyltransferase activity; transferase activity, transferring glycosyl groups; transferase activity
Molecular function: UDP-galactose:beta-N-acetylglucosamine beta-1,3-galactosyltransferase activity; galactosylgalactosylxylosylprotein 3-beta-glucuronosyltransferase activity; metal ion binding

## References
PMID 15489334, PMID 10783264, PMID 14993226